Pathway figure: Scaffold proteins and specificity in the yeast MAPK pathway
Paper: How scaffolds shape MAPK signaling: what we know and opportunities for systems approaches. Franziska Witzel, et al. Front Physiol. 2012;3:475. PMC3527831, F5

Caption: Scaffold proteins and specificity in the yeast MAPK pathway. The mating response (A), filamentous growth response (B), and osmotic stress response (C) pathways all share the MAP3K Ste11. In the osmotic stress response, Pbs2 acts as a scaffold and also a MAP2K of the pathway at the same time. The mating response and filamentous growth pathways both share MAP2K Ste11 and MAP3K Ste7. Specificity occurs through the scaffold Ste5, which is required for the activation of Fus3 during the mating response. However there may be accidental activation of Kss1 during the mating response and further specification can be achieved by a negative feedback. The filamentous growth pathway possibly does not require a scaffold. Signal flow is shown by black arrows and red T shaped bar indicates inhibition.
